Human dendritic cell (DC) response to Toll‐like receptor (TLR)2/3 adjuvants
Adjuvant for vaccine immunotherapy of cancer – focusing on Toll‐like receptor 2 and 3 agonists for safely enhancing antitumor immunity. Tsukasa Seya, et al. Cancer Sci. 2015 Dec;106(12):1659-1668. PMC4714660, Figure 1

Human dendritic cell (DC) response to Toll‐like receptor (TLR)2/3 adjuvants. Human CD141+ DC corresponds to mouse CD8α+ DC, and functions as a main antigen (Ag)‐presenting cell. CD141+ DC express the TLR2 family (TLR1, 2, and 6) and TLR3 but does not express other TLRs. Hence, this type of antigen‐presenting DC cannot respond to LPS, lipopolysaccharide; flagellin, imiquimod, or CpG‐ODN, oligodeoxy nucleotide. TLR2 is surface‐expressed and captures its agonists on the membrane whereas TLR3 is expressed in endosomes, where TLR3 encounters dsRNA. The TLR3–TLR adaptor molecule‐1 (TICAM‐1) pathway is unique in the induction of interleukin (IL)‐12p70 and interferon (IFN)‐independent cross‐presentation. Both pathways also accompany inflammation. The possible pathways for DC maturation by TLR2 and TLR3 are depicted. DAMPs, damage‐associated molecular patterns; HMGB1, high mobility group box protein1; IFNAR, IFN‐α/β receptor; IKK, IκB kinase; iNOS, inducible nitric oxide synthase; IRF3, IFN regulatory factor 3; MyD88, myeloid differentiation primary response gene 88; NAP1, NF‐κB‐activating kinase‐associated protein 1; NF‐κB, nuclear factor‐κB; NK, natural killer; RIP1, receptor‐interacting protein kinase 1; ROS, reactive oxygen species; TBK1, TANK‐binfing kinase 1; TRAF, TNF receptor‐associated factor. Panel A was quoted from Ref.39.

Candidate Homo sapiens genes, from OCR of the figure and alias matching: AN, TLR3, CD8A, TLR1, TLR2, HMGB1, TLR4, MYD88, TLR5, TBK1, BATF3, TLR6, IRF3, TLR7, TLR8, TLR9, TLR10
